Reaction: PMF (MNXM01) [side 1] + arsenite (MNXM739272) [side 2] = PMF (MNXM01) [side 2] + arsenite (MNXM739272) [side 1]
Mass and charge balanced. Transport between compartments.
Compounds:
- PMF (MNXM01; mnx:PMF), H, charge 1, SMILES [H+]
- arsenite (MNXM739272; chebi:29242), H2AsO3, charge -1, SMILES [H]O[As]([O-])O[H]

The same reaction in each source database:
- MetaCyc: H+ [outside] + arsenite [inside] => H+ [inside] + arsenite [outside]
- ModelSEED: H+ [outside] + Arsenite [inside] = H+ [inside] + Arsenite [outside]

Names: arsenite:proton antiport

Source identifiers: MetaCyc TRANS-RXN0-264, ModelSEED rxn42976
MetaNetX MNXR124004
